MNXR131333: maltose-6'-phosphate glucosidase

Reaction: alpha-D-glucose 6-phosphate (MNXM1105855) + methanol (MNXM729799) = Methyl 6-phospho-alpha-D-glucoside (MNXM168336) + H2O (WATER)
Not balanced or not checked.
Compounds:
- alpha-D-glucose 6-phosphate (MNXM1105855; chebi:58225), C6H11O9P, charge -2, SMILES O=P([O-])([O-])OC[C@H]1O[C@H](O)[C@H](O)[C@@H](O)[C@@H]1O
- methanol (MNXM729799; chebi:17790), CH4O, charge 0, SMILES [H]OC([H])([H])[H]
- Methyl 6-phospho-alpha-D-glucoside (MNXM168336; sabiorkM:27737)
- H2O (WATER; mnx:WATER), H2O, charge 0, SMILES [H]O[H]
EC numbers: 3.2.1.122 (maltose-6'-phosphate glucosidase)

The same reaction in each source database:
- SABIO-RK 12444: H2O + Methyl 6-phospho-alpha-D-glucoside = alpha-D-Glucose 6-phosphate + Methanol
